Peptidoglycan biosynthesis in Dichelobacter nodosus (strain VCS1703A)

Class: Cell wall biogenesis

Member: D-alanine--D-alanine ligase, gene ddl (DNO_0979), UniProt A5EY21, EC 6.3.2.4
  2 D-alanine + ATP = D-alanyl-D-alanine + ADP + phosphate + H(+) [RHEA:11224]
  Cofactors: Mg(2+), Mn(2+)
  Location: Cytoplasm
  Evidence for the pathway: by sequence model
Member: Probable peptidoglycan glycosyltransferase FtsW, gene ftsW (DNO_0982), UniProt A5EY04, EC 2.4.99.28
  [GlcNAc-(1->4)-Mur2Ac(oyl-L-Ala-gamma-D-Glu-L-Lys-D-Ala-D-Ala)](n)-di-trans,octa-cis-undecaprenyl diphosphate + beta-D-GlcNAc-(1->4)-Mur2Ac(oyl-L-Ala-gamma-D-Glu-L-Lys-D-Ala-D-Ala)-di-trans,octa-cis-undecaprenyl diphosphate = [GlcNAc-(1->4)-Mur2Ac(oyl-L-Ala-gamma-D-Glu-L-Lys-D-Ala-D-Ala)](n+1)-di-trans,octa-cis-undecaprenyl diphosphate + di-trans,octa-cis-undecaprenyl diphosphate + H(+) [RHEA:23708]
  Location: Cell inner membrane; Multi-pass membrane protein
  Function: Peptidoglycan polymerase that is essential for cell division.
  Evidence for the pathway: by sequence model
Member: Phospho-N-acetylmuramoyl-pentapeptide-transferase, gene mraY (DNO_0984), UniProt A5EY06, EC 2.7.8.13
  UDP-N-acetyl-alpha-D-muramoyl-L-alanyl-gamma-D-glutamyl-meso-2,6-diaminopimeloyl-D-alanyl-D-alanine + di-trans,octa-cis-undecaprenyl phosphate = di-trans,octa-cis-undecaprenyl diphospho-N-acetyl-alpha-D-muramoyl-L-alanyl-D-glutamyl-meso-2,6-diaminopimeloyl-D-alanyl-D-alanine + UMP [RHEA:28386]
  Cofactors: Mg(2+)
  Location: Cell inner membrane; Multi-pass membrane protein
  Evidence for the pathway: by sequence model
Member: UDP-N-acetylglucosamine 1-carboxyvinyltransferase, gene murA (DNO_0853), UniProt A5EYD6, EC 2.5.1.7
  phosphoenolpyruvate + UDP-N-acetyl-alpha-D-glucosamine = UDP-N-acetyl-3-O-(1-carboxyvinyl)-alpha-D-glucosamine + phosphate [RHEA:18681]
  Location: Cytoplasm
  Function: Cell wall formation. Adds enolpyruvyl to UDP-N-acetylglucosamine.
  Evidence for the pathway: by sequence model
Member: UDP-N-acetylmuramate--L-alanine ligase, gene murC (DNO_0980), UniProt A5EY22, EC 6.3.2.8
  UDP-N-acetyl-alpha-D-muramate + L-alanine + ATP = UDP-N-acetyl-alpha-D-muramoyl-L-alanine + ADP + phosphate + H(+) [RHEA:23372]
  Location: Cytoplasm
  Evidence for the pathway: by sequence model
Member: UDP-N-acetylglucosamine--N-acetylmuramyl-(pentapeptide) pyrophosphoryl-undecaprenol N-acetylglucosamine transferase, gene murG (DNO_0981), UniProt A5EY03, EC 2.4.1.227
  di-trans,octa-cis-undecaprenyl diphospho-N-acetyl-alpha-D-muramoyl-L-alanyl-D-glutamyl-meso-2,6-diaminopimeloyl-D-alanyl-D-alanine + UDP-N-acetyl-alpha-D-glucosamine = di-trans,octa-cis-undecaprenyl diphospho-[N-acetyl-alpha-D-glucosaminyl-(1->4)]-N-acetyl-alpha-D-muramoyl-L-alanyl-D-glutamyl-meso-2,6-diaminopimeloyl-D-alanyl-D-alanine + UDP + H(+) [RHEA:31227]
  Location: Cell inner membrane; Peripheral membrane protein; Cytoplasmic side
  Evidence for the pathway: by sequence model
